Phosphatidylcholine Biosynthesis PC(13M5/9D3) (SMP0030307, PW031189)

Organism: Homo sapiens
Category: Metabolite Pathway / Metabolic

Summary
Phosphatidylcholines (PC) are a class of phospholipids that incorporate a phosphocholine headgroup into a diacylglycerol backbone. They are the most abundant phospholipid in eukaryotic cell membranes and has both structural and signalling roles. In eukaryotes, there exist two phosphatidylcholine biosynthesis pathways: the Kennedy pathway and the methylation pathway. The Kennedy pathway begins with the direct phosphorylation of free choline into phosphocholine followed by conversion into CDP-choline and subsequently phosphatidylcholine. It is the major synthesis route in animals. The methylation pathway involves the 3 successive methylations of phosphatidylethanolamine to form phosphatidylcholine. The first reaction of the Kennedy pathway involves the cytosol-localized enzyme choline/ethanolamine kinase catalyzing the conversion of choline into phosphocholine. Second, choline-phosphate cytidylyltransferase, localized to the endoplasmic reticulum membrane, catalyzes the conversion of phosphocholine to CDP-choline. Last, choline/ethanolaminephosphotransferase catalyzes phosphatidylcholine biosynthesis from CDP-choline. It requires either magnesium or manganese ions as cofactors. A parallel Kennedy pathway forms phosphatidylethanolamine from ethanolamine - the only difference being a different enzyme, ethanolamine-phosphate cytidylyltransferase, catalyzing the second step. Phosphatidylethanolamine is also synthesized from phosphatidylserine in the mitochondrial membrane by phosphatidylserine decarboxylase. Phosphatidylethanolamine funnels into the methylation pathway in which phosphatidylethanolamine N-methyltransferase (PEMT) then catalyzes three sequential N-methylation steps to convert phosphatidylethanolamine to phosphatidylcholine. PEMT uses S-adenosyl-L-methionine as a methyl donor.

Reactions
1. Ethanolamine + Adenosine triphosphate => Adenosine diphosphate + Hydrogen Ion + O-Phosphoethanolamine; catalysed by Choline kinase alpha (CHKA); EC 2.7.1.82
2. Cytidine triphosphate + O-Phosphoethanolamine => CDP-Ethanolamine + Pyrophosphate; catalysed by Ethanolamine-phosphate cytidylyltransferase (PCYT2); EC 2.7.7.14
3. CDP-Ethanolamine + DG(13M5/9D3/0:0) => Cytidine monophosphate + PE(13M5/9D3); catalysed by Choline/ethanolaminephosphotransferase 1 (CEPT1)
4. PE(13M5/9D3) + S-Adenosylmethionine => PE-NMe(13M5/9D3) + S-Adenosylhomocysteine; catalysed by Phosphatidylethanolamine N-methyltransferase (PEMT)
5. PE-NMe(13M5/9D3) + S-Adenosylmethionine => S-Adenosylhomocysteine + PE-NMe2(13M5/9D3); catalysed by Phosphatidylethanolamine N-methyltransferase (PEMT); EC 2.1.1.71
6. PE-NMe2(13M5/9D3) + S-Adenosylmethionine => S-Adenosylhomocysteine + PC(13M5/9D3); catalysed by Phosphatidylethanolamine N-methyltransferase (PEMT); EC 2.1.1.71
7. Choline + Adenosine triphosphate => Adenosine diphosphate + Phosphorylcholine; catalysed by Choline kinase alpha (CHKA)
8. Cytidine triphosphate + Phosphorylcholine => CDP-Choline + Pyrophosphate; catalysed by Choline-phosphate cytidylyltransferase A (PCYT1A); EC 2.7.7.15
9. DG(13M5/9D3/0:0) + CDP-Choline => Cytidine monophosphate + Hydrogen Ion + PC(13M5/9D3); catalysed by Choline/ethanolaminephosphotransferase 1 (CEPT1)
10. PS(13M5/9D3) => PE(13M5/9D3) + Carbon dioxide; catalysed by Phosphatidylserine decarboxylase proenzyme (PISD)

Proteins
Phosphatidylethanolamine N-methyltransferase (PEMT, Q9UBM1); Phosphatidylserine decarboxylase proenzyme (PISD, Q9UG56); Ethanolamine-phosphate cytidylyltransferase (PCYT2, Q99447); Choline/ethanolaminephosphotransferase 1 (CEPT1, Q9Y6K0); Choline kinase alpha (CHKA, P35790); Choline-phosphate cytidylyltransferase A (PCYT1A, P49585)

Metabolites
Adenosine diphosphate; Adenosine triphosphate; CDP-Choline; CDP-Ethanolamine; Carbon dioxide; Choline; Cytidine monophosphate; Cytidine triphosphate; DG(13M5/9D3/0:0); Ethanolamine; Hydrogen Ion; O-Phosphoethanolamine; PC(13M5/9D3); PE(13M5/9D3); PE-NMe(13M5/9D3); PE-NMe2(13M5/9D3); PS(13M5/9D3); Phosphorylcholine; Pyrophosphate; S-Adenosylhomocysteine; S-Adenosylmethionine

References
PMID 19915674, PMID 22791820, PMID 10893425, PMID 24387990, PMID 24387991, PMID 7918629, PMID 9083101, PMID 14702039